N-acetylneuraminate degradation in Streptococcus pneumoniae (strain Hungary19A-6)

Class: Amino-sugar metabolism

Sub-pathway: D-fructose 6-phosphate from N-acetylneuraminate
Step 5 of 5: Glucosamine-6-phosphate deaminase, gene nagB (SPH_1546), UniProt B1ICL5, EC 3.5.99.6
  alpha-D-glucosamine 6-phosphate + H2O = beta-D-fructose 6-phosphate + NH4(+) [RHEA:12172]
  Function: Catalyzes the reversible isomerization-deamination of glucosamine 6-phosphate (GlcN6P) to form fructose 6-phosphate (Fru6P) and ammonium ion.
  Evidence for the pathway: by sequence model
